Subunit: OSMR
Organism: Homo sapiens

Complexes listed under this subunit:
1. IL31RA, OSMR [CellChatDB, Cellinker, Guide2Pharma, ICELLNET, KEGG-MEDICUS; PMID 18926762]